Pathway figure: Autophagy pathway
Paper: Autophagy: A Critical Regulator of Cellular Metabolism and Homeostasis. Stefan W. Ryter, et al. Mol Cells. 2013 Jul 31;36(1):7-16. PMC3887921, F1
Text mining of the figure suggests these Homo sapiens genes: ATG12, GABARAPL2, ATG5

Caption: Autophagy pathway. The autophagic pathway procedes through a series of sequential steps. These begin with the initiation of the pathway and autophagosome nucleation (formation of a pre-autophagosomal structure leading to an isolation membrane or phagophore). This is followed by autophagosomal elongation, a step mediated by two ubiquitin-like conjugation systems (i.e., ATG8, and the ATG5/ATG12 systems). The next steps involve autophagosome maturation, including the sequestration of cytosol or specific substrates, and autophagosome/lysosome fusion. In the final stage, autophagosomal cargoes are digested by lysosomal enzymes, and the contents released for metabolic recycling.
